SERINC1, serine incorporator 1 (Homo sapiens)
=============================================

Lipid-related gene in the LIPID MAPS Proteome Database (LMP005988). Gene ID 57515. UniProt Q9NRX5.

Synonyms: TDE1L; TDE2; TMS-2; TMS2
Map Location: 6q22.31
Function: Enhances the incorporation of serine into phosphatidylserine and sphingolipids.
Similarity: Belongs to the TDE1 family.
Subcellular Location: Endoplasmic reticulum membrane {ECO
Subunit: Interacts with SPTLC1.
GO function: L-serine transmembrane transporter activity (ISS)
GO process: L-serine transport (ISS); phosphatidylserine metabolic process (ISS); phospholipid biosynthetic process (IEA); positive regulation of transferase activity (ISS); sphingolipid metabolic process (ISS)
GO component: endoplasmic reticulum membrane (ISS); extracellular vesicular exosome (IDA); integral component of membrane (IEA); plasma membrane (ISS)
Domains: Serine incorporator 1; Serine incorporator/TMS membrane protein